Organism: Sulfolobales
Source: RegPrecise 3
Regulator type: Transcription factor
Genomes: Sulfolobus solfataricus P2 (13 genes); Sulfolobus tokodaii str. 7 (10 genes); Sulfolobus acidocaldarius DSM 639 (11 genes); Metallosphaera sedula DSM 5348 (11 genes); Sulfolobus islandicus Y.N.15.51 (13 genes)
Most common sites: TTTGGATAGTCTATCCAGA, GATGGATAGACAATCCATA, TGTGGATAGACAATCCAAT, GCTGGATAGCCTATCCATA, TATGGATAACCTATCCATG, TATGGATAACTTATCCAAA

Regulated gene orthologs, most conserved first:
- btuF (Vitamin B12 ABC transporter, B12-binding component BtuF): 5 of 5 genomes (SSO0485, ST0840, Saci_1220, Msed_0807, YN1551_1191)
- btuC (Vitamin B12 ABC transporter, permease component BtuC): 5 of 5 genomes (SSO0486, ST0841, Saci_1221, Msed_0806, YN1551_1192)
- btuD (Vitamin B12 ABC transporter, ATPase component BtuD): 5 of 5 genomes (SSO0487, ST0842, Saci_1222, Msed_0805, YN1551_1193)
- bluB (Cob(II)yrinic acid a,c-diamide reductase): 5 of 5 genomes (SSO2560, ST0601, Saci_0250, Msed_1226, YN1551_3111)
- hoxN (HoxN/HupN/NixA family cobalt transporter): 5 of 5 genomes (SSO1018, ST2443, Saci_2028, Msed_1305, YN1551_1651)
- cbiH (Cobalt-precorrin-3b C17-methyltransferase): 5 of 5 genomes (SSO2306, ST1823, Saci_0398, Msed_2092, YN1551_0112)
- cbiC (Cobalt-precorrin-8x methylmutase (EC 5.4.1.2)): 4 of 5 genomes (SSO2308, ST1824, Saci_0399, YN1551_0113)
- cbiD (Cobalt-precorrin-6 synthase, anaerobic): 4 of 5 genomes (SSO2305, ST1821, Saci_0397, YN1551_0111)
- cbiT (Cobalt-precorrin-6y C15-methyltransferase [decarboxylating] (EC 2.1.1.-)): 4 of 5 genomes (SSO2303, ST1819, Saci_0396, YN1551_0110)
- cbiL (Cobalt-precorrin-2 C20-methyltransferase (EC 2.1.1.130)): 3 of 5 genomes (SSO2301, Saci_0395, YN1551_0109)
- cbiF (Cobalt-precorrin-4 C11-methyltransferase (EC 2.1.1.133)): 3 of 5 genomes (SSO2299, Saci_0394, YN1551_0108)
- cbiG (Cobalamin biosynthesis protein CbiG): 3 of 5 genomes (SSO2297, Msed_2091, YN1551_0107)
- cbiE (Cobalt-precorrin-6y C5-methyltransferase (EC 2.1.1.-)): 2 of 5 genomes (SSO2296, YN1551_0106)
- potE (Amino acid permease related protein): 2 of 5 genomes (ST2455, Msed_0588)
- Msed_2090 (Signal peptidase, type IV - prepilin/preflagellin): 1 of 5 genomes (Msed_2090)
- cobN (CobN component of cobalt chelatase involved in B12 biosynthesis): 1 of 5 genomes (Msed_2089)
- chlID (ChlI component of cobalt chelatase involved in B12 biosynthesis / ChlD component of cobalt chelatase involved in B12 biosynthesis): 1 of 5 genomes (Msed_2088)

Regulog: CblR - Sulfolobales
Biological process: Cobalamin biosynthesis
